Pathway figure: Transcriptional landscape of circulating platelets from patients with COVID-19 reveals key subnetworks and regulators underlying SARS-CoV-2 infection: implications for immunothrombosis
Paper: Transcriptional landscape of circulating platelets from patients with COVID-19 reveals key subnetworks and regulators underlying SARS-CoV-2 infection: implications for immunothrombosis. Weiping Ji, et al. Cell Biosci. 2022;12:15. PMC8827164, F5
Automatic matches of the figure's words to Homo sapiens gene names (unchecked): VWF, ITGA2B, RPL7, RPS2, PRKCB, PIK3CD, FOS, RPL10A, PLCG2, ITGB3, LYN, RPS6, RPL8, RPS29, F13A1, RPS14
Automatic matches of the figure's words to Mus musculus gene names (unchecked): Vwf, Itga2b, Rpl7, Rps2, Prkcb, Pik3cd, Fos, Rpl10a, Plcg2, Itgb3, Lyn, Rps6, Rpl8, Rps29, F13a1, Rps14

Caption: Identification of subnetwork and core genes associated with SARS-CoV-2 infection and platelet activation. A The subnetwork associated with SARS-CoV-2 infection and platelet activation in modules-2, -8, -15 and -16. The red round border indicates mRNAs only in the ‘COVID-19 pathway’; blue round border indicates mRNAs only in ‘platelet activation pathway’; gray round border indicates mRNAs both in ‘platelet activation’ and ‘COVID-19’ pathways. B Pearson’s correlation analysis was estimated among the core mRNAs. The size of the circle scales with the correlation magnitude and the darker the color, the larger the magnitude of the correlation coefficient. Red and blue represent positive and negative correlations, respectively. The upper triangular matrix and the lower triangular matrix represent the correlation coefficients in healthy and COVID-19 samples, respectively. C Protein–protein interaction network analysis among the core mRNAs. D Schematic diagram illustrating the SARS-CoV-2-induced activation of platelets and subsequent enhanced occurrence of thrombosis in COVID-19 patients. The red and black arrows indicate the pathways of SARS-CoV-2 infection and platelet activation, respectively. The dashed line indicates the indirect action and the solid line indicates the direct action. SARS-CoV-2, severe acute respiratory syndrome coronavirus 2; COVID-19, coronavirus disease 2019
